dalbergiodin + ATP + H2O = dalbergiodin 2'-O-phosphate + AMP + phosphate + 2 H(+)
Rhea reaction RHEA:87979

Left side:
- dalbergiodin [dalbergiodin(2−)]: CHEBI:747520; formula C15H8O6, charge -2
- ATP [ATP(4−)]: CHEBI:30616; formula C10H12N5O13P3, charge -4; SMILES Nc1ncnc2c1ncn2[C@@H]1O[C@H](COP(=O)([O-])OP(=O)([O-])OP(=O)([O-])[O-])[C@@H](O)[C@H]1O
- H2O [water]: CHEBI:15377; formula H2O, charge 0; SMILES O
Right side:
- dalbergiodin 2'-O-phosphate [dalbergiodin 2'-O-phosphate(4-)]: CHEBI:747523; formula C15H7O9P, charge -4
- AMP [adenosine 5'-monophosphate(2−)]: CHEBI:456215; formula C10H12N5O7P, charge -2; SMILES Nc1ncnc2c1ncn2[C@@H]1O[C@H](COP(=O)([O-])[O-])[C@@H](O)[C@H]1O
- phosphate [hydrogenphosphate]: CHEBI:43474; formula HO4P, charge -2; SMILES O=P([O-])([O-])O
- 2 x H(+) [hydron]: CHEBI:15378; formula H, charge 1; SMILES [H+]
Status: approved, chemically balanced.
Comment: Published in: Hsu, C., Tsai, H.Y., Chen, S.D., Chang, C.F. and Su, N.W. Molecular insights into a promiscuous dikinase catalyzing monophosphorylation of structurally diverse natural polyphenols. ACS Catalysis 15 (2025) 13179–13191. DOI:10.1021/acscatal.5c03147
